SynGO synapse annotation of Actn2
GO-CAM causal activity model. Organism: Rattus norvegicus.
Rationale: Figure 6: confocal imaging of α-actinin-2 (ACTN2) knockdown constructs in 6DIV hippocampal neurons showed formation of dendritic spines was strongly impaired. authors conclude: "We found that spines in neurons lacking α-actinin-2 are largely devoid of detectable actin filament bundles, suggesting that α-actinin-2 helps to form a template for the hierarchical addition of PSD molecules within the spine.". Experimental description: M&M: "Low-density hippocampal cultures were prepared from E19 rat embryos as described previously"
Gene products: Actn2

Annotated activities:
1. structural constituent of postsynaptic actin cytoskeleton, enabled by Actn2 [PMID 25007055]
   occurs in: glutamatergic synapse (part of hippocampal formation) [PMID 25007055]